Organism: Homo sapiens

Regulation collected from pathway and interaction resources:
- SRC (Proto-oncogene tyrosine-protein kinase Src) acts on [this gene product] [DOMINO, HINT, HPRD, HPRD-phos, IntAct, PhosphoPoint, PhosphoSite, REACH, SIGNOR, SPIKE, Sparser, iPTMnet, phosphoELM; PMID 15851033, 21233420, 21725358, 14739293, 18269919, 23300860, 25728678, 25876044, 21397667, 29511352, 32104500]
- PRKCD (Protein kinase C delta type) acts on [this gene product] [DOMINO, HPRD, IntAct, PhosphoPoint, SPIKE; PMID 15851033, 21725358]
- Signalling regulators without a cited paper, each acts on [this gene product]: PTK2 [HPRD, PhosphoSite, iPTMnet, phosphoELM]
- AR (Androgen receptor) regulates transcription of [this gene product] [HTRIdb; PMID 20610535]
- FOXP3 (Forkhead box protein P3) regulates transcription of [this gene product] [HTRIdb; PMID 20554955]
- ZBTB7B (Zinc finger and BTB domain-containing protein 7B) induces transcription of [this gene product] [HTRI, HTRIdb, DoRothEA confidence D; PMID 16926850]
- Phosphorylation at Tyr734 by SRC [HPRD, KEA, PhosphoSite, REACH, SIGNOR, Sparser, phosphoELM; PMID 14739293, 15851033, 21397667, 23300860, 25876044, 32104500]; PTK2 [HPRD, PhosphoSite, phosphoELM]
- Phosphorylation at Tyr743 by SRC [PhosphoSite, REACH; PMID 32104500]
- Phosphorylation at Tyr762 by SRC [PhosphoSite, REACH, Sparser, phosphoELM; PMID 29511352, 32104500]
- Binding partners, no direction known: SDCBP [HuRI, IntAct; PMID 25416956, 32296183]

Intercellular roles and location: adhesion, cell adhesion, cell surface, ecm, extracellular, intracellular, plasma membrane, plasma membrane transmembrane, secreted, transmembrane, transmembrane predicted

Target: CDCP1
Identifier: Q9H5V8
Protein name: CUB domain-containing protein 1